# NR5A2 (nuclear receptor subfamily 5 group A member 2)

Organism: Homo sapiens
Source: CollecTRI2
Regulator class: DNA-binding transcription factor
Content: signed links from curated resources and from text mining of abstracts (ExTRI2); counts in brackets are statements of an increase or a decrease

Activated targets (95):
- ABCB11 (ATP binding cassette subfamily B member 11): ExTRI2, TRRUST (5 up, 0 down); PMID 18270374, 34310734
- ABCB4 (ATP binding cassette subfamily B member 4): ExTRI2 (2 up, 0 down); PMID 26267291, 11590139
- ABCC2 (ATP binding cassette subfamily C member 2): ExTRI2; PMID 34310734
- ABCC3 (ATP binding cassette subfamily C member 3): ExTRI2 (5 up, 0 down); PMID 12837754
- ABCG5 (ATP binding cassette subfamily G member 5): ExTRI2, TRRUST, NTNU Curated (7 up, 0 down); PMID 15121760
- ABCG8 (ATP binding cassette subfamily G member 8): ExTRI2, TRRUST, NTNU Curated (7 up, 0 down); PMID 15121760
- ADIPOQ (adiponectin, C1Q and collagen domain containing): ExTRI2, NTNU Curated (5 up, 0 down); PMID 12829629, 16803864, 35854979
- AFP (alpha fetoprotein): ExTRI2 (3 up, 1 down); PMID 37204028, 11145965, 7680097, 10799577, 12865342
- ALAS1 (5'-aminolevulinate synthase 1): ExTRI2 (2 up, 0 down); PMID 23024262
- APOA1 (apolipoprotein A1): ExTRI2; PMID 15218078
- APOM (apolipoprotein M): ExTRI2, NTNU Curated; PMID 17977826
- ASNS (asparagine synthetase (glutamine-hydrolyzing)): ExTRI2 (2 up, 0 down); PMID 37009899, 36719750
- ATF2 (activating transcription factor 2): ExTRI2; PMID 24737860
- BCL2L1 (BCL2 like 1): ExTRI2; PMID 27586588
- BMP2 (bone morphogenetic protein 2): ExTRI2; PMID 26717016
- CCND1 (cyclin D1): ExTRI2, GEREDB (4 up, 1 down); PMID 15327767, 30320362, 33262822
- CCNE1 (cyclin E1): ExTRI2, TRRUST, NTNU Curated (5 up, 1 down); PMID 19041685, 15327767, 24333731, 30122988, 24204738
- CDKN1B (cyclin dependent kinase inhibitor 1B): ExTRI2; PMID 34561301
- CEL (carboxyl ester lipase): ExTRI2, HTRI, NTNU Curated (4 up, 0 down); PMID 12853459
- CETP (cholesteryl ester transfer protein): ExTRI2, TRRUST, NTNU Curated (6 up, 0 down); PMID 11331284, 12588948
- CP (ceruloplasmin): ExTRI2; PMID 33934634
- CTNNB1 (catenin beta 1): ExTRI2 (5 up, 2 down); PMID 31992986, 24769073, 33262822, 27996162, 25869073
- CYP11A1 (cytochrome P450 family 11 subfamily A member 1): ExTRI2, TRRUST (11 up, 0 down); PMID 19067654, 15613430, 22948218, 23425349, 34631693, 21273442, 17670946, 38031019
- CYP11B1 (cytochrome P450 family 11 subfamily B member 1): HTRI, TRRUST, SIGNOR, DoRothEA_A (4 up, 0 down); PMID 11564608
- CYP17A1 (cytochrome P450 family 17 subfamily A member 1): ExTRI2, GEREDB (3 up, 0 down); PMID 17723227, 19359379, 25896302
- CYP19A1 (cytochrome P450 family 19 subfamily A member 1): ExTRI2, TRRUST, SIGNOR, NTNU Curated (28 up, 2 down); PMID 11927588, 19022561, 20214950, 15026173, 16357189, 14593077, 14736734, 21273442 and 17 more
- CYP21A2 (cytochrome P450 family 21 subfamily A member 2): ExTRI2; PMID 18628394
- CYP24A1 (cytochrome P450 family 24 subfamily A member 1): ExTRI2; PMID 27467220
- CYP2B6 (cytochrome P450 family 2 subfamily B member 6): ExTRI2; PMID 15117876
- CYP7A1 (cytochrome P450 family 7 subfamily A member 1): ExTRI2, IntAct, GEREDB, NTNU Curated (23 up, 12 down); PMID 15205472, 20375098, 16049268, 10359768, 11030332, 29237721, 10982880, 23038264 and 19 more
- CYP8B1 (cytochrome P450 family 8 subfamily B member 1): ExTRI2, NTNU Curated (7 up, 2 down); PMID 12069850, 10747975, 21391220, 18323469, 17908794, 33746084, 25175738, 17895379
- DIAPH2 (diaphanous related formin 2): GEREDB; PMID 10882130
- ELOVL5 (ELOVL fatty acid elongase 5): ExTRI2; PMID 29515023
- ESR1 (estrogen receptor 1): ExTRI2; PMID 20607599, 38039134
- FADS2 (fatty acid desaturase 2): ExTRI2; PMID 29515023
- FASLG (Fas ligand): ExTRI2 (4 up, 0 down); PMID 28406481
- FASN (fatty acid synthase): ExTRI2, NTNU Curated (4 up, 0 down); PMID 17522048
- FKBP5 (FKBP prolyl isomerase 5): ExTRI2; PMID 38031019
- FOXA2 (forkhead box A2): ExTRI2 (2 up, 0 down); PMID 10559496, 11145965
- FSHB (follicle stimulating hormone subunit beta): ExTRI2 (3 up, 0 down); PMID 23536856, 23504956
- GATA6 (GATA binding protein 6): ExTRI2; PMID 37935903, 27586588
- GCK (glucokinase): ExTRI2 (3 up, 0 down); PMID 22847241, 22772466, 32111818, 30923324
- GNRHR (gonadotropin releasing hormone receptor): ExTRI2, GEREDB (2 up, 0 down); PMID 17293441
- HNF1A (HNF1 homeobox A): ExTRI2, NTNU Curated (3 up, 0 down); PMID 11145965
- HNF4A (hepatocyte nuclear factor 4 alpha): ExTRI2, GEREDB (2 up, 0 down); PMID 10799577, 11145965
- HSD3B1 (hydroxy-delta-5-steroid dehydrogenase, 3 beta- and steroid delta-isomerase 1): ExTRI2; PMID 37478518
- HSD3B2 (hydroxy-delta-5-steroid dehydrogenase, 3 beta- and steroid delta-isomerase 2): ExTRI2, TRRUST, SIGNOR (8 up, 0 down); PMID 19022561, 23874725, 14671206, 25896302
- IGFBP1 (insulin like growth factor binding protein 1): ExTRI2; PMID 26717016
- IL10 (interleukin 10): ExTRI2; PMID 31992986
- INHA (inhibin subunit alpha): ExTRI2, NTNU Curated (3 up, 0 down); PMID 10628748, 16423880
- KISS1 (KiSS-1 metastasis suppressor): ExTRI2 (4 up, 0 down); PMID 23504956
- LDLR (low density lipoprotein receptor): ExTRI2; PMID 23197320, 24552399
- LEPR (leptin receptor): ExTRI2; PMID 36173805
- LHB (luteinizing hormone subunit beta): NTNU Curated; PMID 9614069, 16087728
- LHCGR (luteinizing hormone/choriogonadotropin receptor): ExTRI2 (2 up, 0 down); PMID 15117876
- LIN28B (lin-28 RNA binding posttranscriptional regulator B): ExTRI2; PMID 27996162
- MDC1 (mediator of DNA damage checkpoint 1): ExTRI2 (4 up, 0 down); PMID 29545602
- MIR200C (microRNA 200c): ExTRI2, NTNU Curated (3 up, 0 down); PMID 22100809
- MMP2 (matrix metallopeptidase 2): ExTRI2; PMID 27996162
- MMP3 (matrix metallopeptidase 3): ExTRI2; PMID 27996162
- MYC (MYC proto-oncogene, bHLH transcription factor): ExTRI2 (4 up, 1 down); PMID 30320362, 30122988, 24769073, 38012687
- NANOG (Nanog homeobox): ExTRI2 (5 up, 0 down); PMID 30740909, 20734354, 20096661, 37935903, 27996162
- NFE2L2 (NFE2 like bZIP transcription factor 2): ExTRI2 (3 up, 0 down); PMID 32536370
- NOTCH1 (notch receptor 1): ExTRI2; PMID 27996162
- NPC1L1 (NPC1 like intracellular cholesterol transporter 1): ExTRI2; PMID 25739390
- NR0B2 (nuclear receptor subfamily 0 group B member 2): ExTRI2, GEREDB, NTNU Curated (11 up, 5 down); PMID 20460755, 11705994, 11518759, 10409629, 20375098, 17204240, 24498423, 14627819 and 7 more
- NR5A2 (nuclear receptor subfamily 5 group A member 2): TRRUST, NTNU Curated; PMID 18191017
- PLIN2 (perilipin 2): ExTRI2 (2 up, 0 down); PMID 36613637
- PLIN5 (perilipin 5): ExTRI2; PMID 34488925
- PLK3 (polo like kinase 3): ExTRI2; PMID 24737860
- POU5F1 (POU class 5 homeobox 1): ExTRI2, GEREDB, NTNU Curated (20 up, 0 down); PMID 20943815, 15831456, 23000165, 20734354, 26971889, 27984042, 30033875, 37935903 and 1 more
- PPARGC1A (PPARG coactivator 1 alpha): ExTRI2; PMID 38012687
- PRL (prolactin): ExTRI2; PMID 26717016
- PROX1 (prospero homeobox 1): ExTRI2 (2 up, 0 down); PMID 27447294, 33411242, 34561301
- PTGDS (prostaglandin D2 synthase): ExTRI2 (2 up, 0 down); PMID 17439953
- PTGS2 (prostaglandin-endoperoxide synthase 2): ExTRI2; PMID 35602948
- RBFOX3 (RNA binding fox-1 homolog 3): ExTRI2; PMID 33411242
- RBP4 (retinol binding protein 4): ExTRI2, GOA (3 up, 0 down); PMID 29558965
- SCARB1 (scavenger receptor class B member 1): ExTRI2, GEREDB, NTNU Curated (7 up, 2 down); PMID 16168958, 12446566, 23197320, 23425349, 24552399
- SLC10A2 (solute carrier family 10 member 2): ExTRI2, TRRUST, GOA, NTNU Curated (4 up, 1 down); PMID 12456679, 15591588
- SLC22A7 (solute carrier family 22 member 7): ExTRI2 (4 up, 0 down); PMID 29669824
- SLC2A4 (solute carrier family 2 member 4): ExTRI2; PMID 24632207
- SNAI1 (snail family transcriptional repressor 1): ExTRI2; PMID 27996162
- SOD2 (superoxide dismutase 2): ExTRI2 (2 up, 0 down); PMID 28552526
- SOX2 (SRY-box transcription factor 2): ExTRI2; PMID 38012687
- STAR (steroidogenic acute regulatory protein): ExTRI2, TRRUST, SIGNOR, GEREDB (13 up, 0 down); PMID 19022561, 15181096, 18628394, 23425349, 31978970, 24552399, 8089573
- STAT3 (signal transducer and activator of transcription 3): ExTRI2; PMID 36284066
- SULF1 (sulfatase 1): GEREDB; PMID 16996052
- TCF4 (transcription factor 4): ExTRI2 (2 up, 0 down); PMID 31992986
- TGFB1 (transforming growth factor beta 1): ExTRI2 (2 up, 0 down); PMID 24564400
- TNFAIP6 (TNF alpha induced protein 6): ExTRI2; PMID 28520915
- TWIST1 (twist family bHLH transcription factor 1): ExTRI2; PMID 27996162
- VEGFA (vascular endothelial growth factor A): ExTRI2; PMID 33791301, 34270446
- VIM (vimentin): ExTRI2 (2 up, 0 down); PMID 27996162, 33842467
- WNT4 (Wnt family member 4): ExTRI2; PMID 26717016

Repressed targets (26):
- CDH1 (cadherin 1): ExTRI2; PMID 27996162
- CDKN1A (cyclin dependent kinase inhibitor 1A): ExTRI2 (1 up, 6 down); PMID 25435372, 26400164, 38012687, 34561301, 30122988
- CYP1A2 (cytochrome P450 family 1 subfamily A member 2): ExTRI2; PMID 30555544
- CYP2E1 (cytochrome P450 family 2 subfamily E member 1): ExTRI2; PMID 30555544
- CYP4A11 (cytochrome P450 family 4 subfamily A member 11): ExTRI2; PMID 30555544
- FGB (fibrinogen beta chain): ExTRI2, GEREDB (1 up, 1 down); PMID 16943422, 27996162
- GDF15 (growth differentiation factor 15): ExTRI2 (3 up, 1 down); PMID 33850096
- GREB1 (growth regulating estrogen receptor binding 1): ExTRI2, NTNU Curated (2 up, 1 down); PMID 22359603, 38031019
- HP (haptoglobin): ExTRI2; PMID 16943422
- IL1B (interleukin 1 beta): ExTRI2 (0 up, 2 down); PMID 31992986
- IL1RN (interleukin 1 receptor antagonist): ExTRI2, NTNU Curated (3 up, 1 down); PMID 17158876
- IL6 (interleukin 6): ExTRI2 (0 up, 2 down); PMID 31992986
- INS (insulin): ExTRI2; PMID 21536586
- MMP9 (matrix metallopeptidase 9): ExTRI2; PMID 24204738
- MTTP (microsomal triglyceride transfer protein): ExTRI2 (1 up, 1 down); PMID 20674862, 17526026
- NOTCH3 (notch receptor 3): ExTRI2; PMID 31978970
- OSBPL3 (oxysterol binding protein like 3): ExTRI2; PMID 28094767
- RGS4 (regulator of G protein signaling 4): ExTRI2; PMID 22942256
- SAA1 (serum amyloid A1): GEREDB; PMID 16943422
- SERBP1 (SERPINE1 mRNA binding protein 1): ExTRI2; PMID 26398198
- SLC51A (solute carrier family 51 member A): ExTRI2 (1 up, 1 down); PMID 16357058
- SLC51B (SLC51 subunit beta): ExTRI2, NTNU Curated (1 up, 2 down); PMID 16357058
- TNF (tumor necrosis factor): ExTRI2 (1 up, 2 down); PMID 15684064, 31992986
- TP53 (tumor protein p53): ExTRI2; PMID 34277436
- ZEB1 (zinc finger E-box binding homeobox 1): ExTRI2; PMID 22100809
- ZEB2 (zinc finger E-box binding homeobox 2): ExTRI2; PMID 22100809

Targets with no sign in the literature, given a positive sign by the database's default rules (27):
- AGRP (agouti related neuropeptide): ExTRI2; PMID 36765131
- BGLAP (bone gamma-carboxyglutamate protein): ExTRI2; PMID 22048972
- CALR (calreticulin): ExTRI2; PMID 27345266, 36440574
- CYP4F3 (cytochrome P450 family 4 subfamily F member 3): ExTRI2; PMID 15613430
- DDC (dopa decarboxylase): GEREDB; PMID 14599504
- EREG (epiregulin): ExTRI2; PMID 20607599
- FAS (Fas cell surface death receptor): ExTRI2; PMID 28406481
- GATA3 (GATA binding protein 3): ExTRI2; PMID 37935903
- GLS2 (glutaminase 2): ExTRI2; PMID 27298334
- GNMT (glycine N-methyltransferase): ExTRI2; PMID 26267291
- GOLPH3 (golgi phosphoprotein 3): ExTRI2; PMID 30699833
- HIF1A (hypoxia inducible factor 1 subunit alpha): ExTRI2; PMID 32037723
- INSL3 (insulin like 3): ExTRI2; PMID 36499388, 16467267
- KLHL29 (kelch like family member 29): ExTRI2; PMID 28081303
- NOS1 (nitric oxide synthase 1): NTNU Curated; PMID 12456803
- NPC1 (NPC intracellular cholesterol transporter 1): ExTRI2; PMID 31978970
- NR0B1 (nuclear receptor subfamily 0 group B member 1): ExTRI2; PMID 20937355
- PDPN (podoplanin): ExTRI2; PMID 22048972
- PGR (progesterone receptor): ExTRI2; PMID 33288229
- PLA2G2A (phospholipase A2 group IIA): ExTRI2; PMID 12882648
- PPARG (peroxisome proliferator activated receptor gamma): ExTRI2; PMID 25053717
- PTF1A (pancreas associated transcription factor 1a): ExTRI2; PMID 25063451
- RBPJL (recombination signal binding protein for immunoglobulin kappa J region like): ExTRI2; PMID 25063451
- TBX3 (T-box transcription factor 3): ExTRI2; PMID 20734354
- TEAD4 (TEA domain transcription factor 4): ExTRI2; PMID 37935903
- TFF1 (trefoil factor 1): ExTRI2; PMID 24049078, 22359603
- TNFRSF11B (TNF receptor superfamily member 11b): ExTRI2; PMID 22048972
